Regulon: FruR regulon
Organism: Vibrio salmonicida LFI1238
Source: RegPrecise 3
Regulator type: Transcription factor
Regulation mode: repressor
Size: 4 genes in 2 operons
Method: comparative genomics reconstruction; positions are relative to the first gene's start codon
Biological process: Fructose utilization
Effector: Fructose-1-phosphate; Fructose-1,6-diphosphate
Regulator family: LacI
Regulator locus tag: VSAL_II0089
Regulog: FruR - Vibrionales

Regulated operons:
- fruR. Sites: GCTGAATCGTTTCAGC at -216 (score 5.6); GCTGAATCCTTTCAGC at -110 (score 5.1); ACTGAAACGATTCAGC at -88 (score 5.1). Genes: fruR (VSAL_II0089): Fructose operon transcriptional regulator FruR, LacI family.
- fruB-fruK-fruA. Sites: GCTGAATCGTTTCAGT at -198 (score 5.6); GCTGAAAGGATTCAGC at -176 (score 5.2); GCTGAAACGATTCAGC at -70 (score 5.5). Genes: fruB (VSAL_II0090): Fructose-specific phosphocarrier protein HPr (EC 2.7.1.69) / PTS system, fructose-specific IIA component (EC 2.7.1.69); fruK (VSAL_II0091): 1-phosphofructokinase (EC 2.7.1.56); fruA (VSAL_II0092): PTS system, fructose-specific IIB component (EC 2.7.1.69) / PTS system, fructose-specific IIC component (EC 2.7.1.69).
